Model of body size regulation by nutrients availability in C
Dietary regulation of hypodermal polyploidization in C. elegans. Luke S Tain, et al. BMC Dev Biol. 2008;8:28-28. PMC2275723, F2

Model of body size regulation by nutrients availability in C. elegans (from L3 onwards). Our results suggest that food availability may regulate body size in at least two ways. First, by the "caloric pathway", that is, simply considering that food intake and its absorption by the digestive tract facilitates nutrition, which in turn may inhibit autophagy. Second, by the "sensory pathway", which refers to the sensing food through organs such as the amphids, with their ciliated neurons expressing genes like che-2, would inhibit EGL-4. Downstream, this cGMP-dependent protein kinase downregulates DBL-1 signalling, which in turn promotes hypodermal endoreduplication, upregulator of body size [36]. LON-1 inhibition by DBL-1 [28] would not influence ploidy upon nutrient activation. This model explains why the nutrient-dependent regulation that the sensory cilia proteins, EGL-4 and DBL-1 are all playing on hypodermal polyploidization has not been observed for body size; their role on body size, but not upon endoreduplication, may be obscured by the dominant influence of caloric restriction.

Automatic matches of the figure's words to Caenorhabditis elegans gene names (unchecked): che-11, che-3, che-2, osm-5, che-13, eat-2, egl-4, dbl-1, lon-1
